Reaction: NADH + H+ + O2 + (+)-Limonene <-> NAD+ + OH- + Limonene-1,2-epoxide (SABIO-RK)